Pathway figure: Proposed model of the role of DAB2IP’s phosphorylation in SAC maintenance and cancer development suppression
Paper: Mitotic phosphorylation of tumor suppressor DAB2IP maintains spindle assembly checkpoint and chromosomal stability through activating PLK1-Mps1 signal pathway and stabilizing mitotic checkpoint complex. Lan Yu, et al. Oncogene. 2022;41(4):489-501. PMC8782720, F8
Text mining of the figure suggests these Homo sapiens genes: CDK1, DAB2IP, CDC20, APC, BUB3

Caption: Cdk1 phosphorylates DAB2IP on its central region during mitosis. This phosphorylation provides a docking position for PLK1 and, meanwhile, activates the kinase activity of PLK1 and its downstream Mps1 kinase to promote the initiation of the MCC. Loss of expression or Cdk1-mediated phosphorylation of DAB2IP leads to a weakened SAC and increases chromosome missegregation and aneuploidy, which contributes to tumorigenesis and chemoresistance.
